Relations of Homo sapiens neurotensin in Recon X, through Pathway Commons
Pathway Commons derived these pairs by rule from the database's reactions. Any PMIDs belong to those reactions, and may not test the pair.

neurotensin is produced from Tyr-Ile-Leu [PMID 8869556, 9257187, 11284698].
neurotensin is used to produce Tyr-Ile-Leu [PMID 8869556, 9257187, 11284698].